Pathway: heme O biosynthesis
Organism: Chromobacterium violaceum (strain ATCC 12472 / DSM 30191 / JCM 1249 / CCUG 213 / NBRC 12614 / NCIMB 9131 / NCTC 9757 / MK)

Class: Porphyrin-containing compound metabolism

Sub-pathway: heme O from protoheme
Step 1 of 1: Protoheme IX farnesyltransferase 1, gene ctaB1 (CV_0607), UniProt Q7P0G0, EC 2.5.1.141
  heme b + (2E,6E)-farnesyl diphosphate + H2O = Fe(II)-heme o + diphosphate [RHEA:28070]
  Location: Cell inner membrane; Multi-pass membrane protein
  Function: Converts heme B (protoheme IX) to heme O by substitution of the vinyl group on carbon 2 of heme B porphyrin ring with a hydroxyethyl farnesyl side group.
  Evidence for the pathway: by sequence model
Step 1 of 1: Protoheme IX farnesyltransferase 2, gene ctaB2 (CV_3992), UniProt Q7NQZ3, EC 2.5.1.141
  heme b + (2E,6E)-farnesyl diphosphate + H2O = Fe(II)-heme o + diphosphate [RHEA:28070]
  Location: Cell inner membrane; Multi-pass membrane protein
  Function: Converts heme B (protoheme IX) to heme O by substitution of the vinyl group on carbon 2 of heme B porphyrin ring with a hydroxyethyl farnesyl side group.
  Evidence for the pathway: by sequence model
